Nrf2/Keap1-ARE signaling pathway under physical condition and (b) oxidative stress condition
Preventive and Therapeutic Effects of MG132 by Activating Nrf2-ARE Signaling Pathway on Oxidative Stress-Induced Cardiovascular and Renal Injury. Wenpeng Cui, et al. Oxid Med Cell Longev. 2013;2013:306073. PMC3606804, F1

(a) Nrf2/Keap1-ARE signaling pathway under physical condition and (b) oxidative stress condition. ARE: antioxidant-responsive element; Cys: cysteine; Keap1: Kelch-like ECH-associated protein 1; Nrf2: E2-related factor 2; Ub: ubiquitin.
